Subthalamic nuclei
Organism: Homo sapiens
Source: UniProt tissue, tissue

Members (4):
AKR1C3, CACNA1G, GRIN2C, SRR